Relations of Homo sapiens 3,3'-diiodo-L-thyronine in Recon X, through Pathway Commons
These relations were computed from reaction records, so a cited paper may support only one of the underlying steps.

3,3'-diiodo-L-thyronine is used to produce UDP(3-) [PMID 7263841]; adenosine 3',5'-bismonophosphate(4-) [PMID 8767510, 9463486, 10199779, 11397879, 12039030].
3,3'-diiodo-L-thyronine reacts with 3'-phosphonato-5'-adenylyl sulfate(4-) [PMID 8767510, 9463486, 10199779, 11397879, 12039030]; UDP-alpha-D-glucuronate(3-) [PMID 7263841]; sulfate [PMID 2765556, 3988241, 7263841, 8767510, 11861502].